GTF2E2 (general transcription factor IIE, polypeptide 2, beta 34kDa)
Signalling relations curated in SPIKE. Organism: Homo sapiens.

Member of: TFIIE (complex)
Interacts with: TBP (IP) [PMID 16713569]; FES [PMID 18046454]; GTF2E1 [PMID 16547462]; FOXM1 [PMID 16965535]